Caption: Effects of cell growth on autophagy. Growth-dependent import of nutrients, such as amino acids and glucose, generates multiple signals that influence the induction of autophagy through their effects on pH, osmotic pressure (Π) and the electrochemical gradient (ΔΨ), as well as through several key signaling molecules such as Gcn2 (EIF2AK4 in mammals), TOR (or mTOR) and AMPK. The eIF2α kinase Gcn2 senses reduced amino acid levels through the accumulation of uncharged tRNAs, and activates autophagy-related gene expression through the transcription factor Gcn4 (ATG4 in mammals). Amino acids activate the mTOR pathway, in part, by recruiting mTOR complexes to the lysosomal surface through factors such as the Rag GTPases and p62, and through effects on intracellular lysosomal positioning. The AMP-activated protein kinase (AMPK) responds to glucose uptake, and regulates multiple downstream targets that have effects on autophagy, including mTOR, Atg1 (ULK1 in mammals) and CDKs (through cyclin kinase inhibitors; CKIs). The induction of autophagy can also be suppressed by the presence of actively translating ribosomes on the surface of the endoplasmic reticulum, which might limit the availability of sites for autophagosome nucleation. Additional components of TOR, Atg1 and Vps34 complexes are indicated. Please refer to the text for details.
Paper: Autophagy and cell growth – the yin and yang of nutrient responses. Thomas P. Neufeld. J Cell Sci. 2012 May 15;125(10):2359-2368. PMC3383256, Fig. 3
Pathway figure: Cell growth on autophagy
